Pathway figure: Epidermal growth factor (EGF)‐mediated high‐mobility group protein A2 (HMGA2) transcription in hepatocellular carcinoma (HCC) cells
Paper: P300‐dependent acetylation of histone H3 is required for epidermal growth factor receptor‐mediated high‐mobility group protein A2 transcription in hepatocellular carcinoma. Chao Liang, et al. Cancer Sci. 2021 Feb;112(2):679-690. PMC7894021, F6
Automatic matches of the figure's words to Homo sapiens gene names (unchecked): EGF, EGFR, HMGA2

Caption: Schematic representation of epidermal growth factor (EGF)‐mediated high‐mobility group protein A2 (HMGA2) transcription in hepatocellular carcinoma (HCC) cells. EGF can induce p300 phosphorylation at the Ser1834 site through activation of the PI3K/AKT signaling pathway in HCC; p300 subsequently catalyzes histone H3 acetylation at K9 residues, leading to HMGA2 transcription in HCC. EGFR, epidermal growth factor receptor
